Targeting the EGFR signaling pathway in cancer therapy
Targeting the EGFR signaling pathway in cancer therapy. Parthasarathy Seshacharyulu, et al. Expert Opin Ther Targets. ;16(1):15-31. PMC3291787, F3

(1) Therapeutic invention site for EGFR specific monoclonal antibodies (Cetuximab and Panitumumab), (2) Potential target for small molecule tyrosine kinase inhibitors (Gifitinib, Erlotinib, Lapatinib and Canertinib), (3) Synergistic role of chemopreventive agents (Genistein, Curcumin and Caspacin).

Automatic matches of the figure's words to Mus musculus gene names (unchecked): Egfr, Tk2, tk
